Organism: Homo sapiens
Source: TCDB, family

Members (4):
- ANXA1, ANXA2, ANXA5, ANXA6

Category: Annexin (Annexin)